L-arginine biosynthesis in Citrobacter koseri (strain ATCC BAA-895 / CDC 4225-83 / SGSC4696)

Class: Amino-acid biosynthesis

Regulator: Arginine repressor, gene argR (CKO_04642), UniProt A8AQC9
  Location: Cytoplasm
  Function: Regulates arginine biosynthesis genes.

Sub-pathway: L-arginine from L-ornithine and carbamoyl phosphate
Step 2 of 3: Argininosuccinate synthase, gene argG (CKO_04574), UniProt A8AQ63, EC 6.3.4.5
  L-citrulline + L-aspartate + ATP = 2-(N(omega)-L-arginino)succinate + AMP + diphosphate + H(+) [RHEA:10932]
  Location: Cytoplasm
  Evidence for the pathway: by sequence model
Step 3 of 3: Argininosuccinate lyase, gene argH (CKO_03034), UniProt A8AKW2, EC 4.3.2.1
  2-(N(omega)-L-arginino)succinate = fumarate + L-arginine [RHEA:24020]
  Location: Cytoplasm
  Evidence for the pathway: by sequence model

Sub-pathway: N(2)-acetyl-L-ornithine from L-glutamate
Step 2 of 4: Acetylglutamate kinase, gene argB (CKO_03035), UniProt A8AKW3, EC 2.7.2.8
  N-acetyl-L-glutamate + ATP = N-acetyl-L-glutamyl 5-phosphate + ADP [RHEA:14629]
  Location: Cytoplasm
  Function: Catalyzes the ATP-dependent phosphorylation of N-acetyl-L-glutamate.
  Evidence for the pathway: by sequence model
